MNXR199642: reaction in the MetaNetX namespace

Reaction: CMP + 2 H(+) + N-[(R)-4-phosphopantothenoyl]-L-cysteine = (R)-4'-phosphopantothenoyl-cytidylate + L-cysteine
Mass and charge balanced.
Compounds:
- CMP (MNXM1103302; chebi:60377), C9H12N3O8P, charge -2, SMILES NC1=NC(=O)N([C@@H]2O[C@H](COP(=O)([O-])[O-])[C@@H](O)[C@H]2O)C=C1
- H(+) (MNXM1; mnx:PROTON), H, charge 1, SMILES [H+]
- N-[(R)-4-phosphopantothenoyl]-L-cysteine (MNXM730898; chebi:59458), C12H20N2O9PS, charge -3, SMILES CC(C)(COP(=O)([O-])[O-])[C@@H](O)C(=O)NCCC(=O)N[C@@H](CS)C(=O)[O-]
- (R)-4'-phosphopantothenoyl-cytidylate (MNXM1559643; metacycM:CPD-25382), C18H27N4O15P2, charge -3, SMILES CC(C)(COP(=O)([O-])[O-])[C@@H](O)C(=O)NCCC(=O)OP(=O)([O-])OC[C@H]1O[C@@H](N2C=CC(N)=NC2=O)[C@H](O)[C@@H]1O
- L-cysteine (MNXM738068; chebi:35235), C3H7NO2S, charge 0, SMILES [NH3+][C@@H](CS)C(=O)[O-]

The same reaction in each source database:
- MetaCyc RXN-22915: (R)-4'-phosphopantothenoyl-cytidylate + L-cysteine => (R)-4'-phosphopantothenoyl-L-cysteine + CMP + 2 H+
